Pathway figure: Upon SV40 infection of mesothelial cells, Tag (Large T) and tag (small t) antigens are expressed
Paper: HGF/Met Signaling Is a Key Player in Malignant Mesothelioma Carcinogenesis. Giovanni Gaudino, et al. Biomedicines. 2014 Dec;2(4):327-344. PMC5344271, F3
Automatic matches of the figure's words to Homo sapiens gene names (unchecked): IGF1, HGF, IGF1R, NOTCH1, EGFR

Caption: Upon SV40 infection of mesothelial cells, Tag (Large T) and tag (small t) antigens are expressed. Tag binds p53, pRb, p300/400, forming a transcriptional complex that induces expression of HGF (Hepatocyte Growth Factor), IGF-1, other growth factors and the Notch-1 receptor. The consequent autocrine circuits converge on Akt, Erk and other pathways, leading to cell growth and survival. The inhibitory effect of tag on PP2A phosphatase contributes to Akt activation. The exposure to asbestos activates EGFR and the Erk/AP1 axis, and induced programmed cell necrosis, followed by the HMGB1/TNF-α/NF-κB pathway and chronic inflammation.
